alpha-pinene (part 22 of 25)
Homo sapiens, Comparative Toxicogenomics Database, MeSH C005451

- [Air Pollutants results in increased abundance of [Acrolein co-treated with methacrylaldehyde co-treated with alpha-pinene co-treated with Ozone]] which results in decreased expression of TENT5A mRNA (PMID 32699268)
- [Acrolein co-treated with methacrylaldehyde co-treated with alpha-pinene co-treated with Ozone] results in increased expression of TEP1 mRNA (PMID 32699268)
- [Air Pollutants results in increased abundance of [Acrolein co-treated with methacrylaldehyde co-treated with alpha-pinene co-treated with Ozone]] which results in increased expression of TEP1 mRNA (PMID 32699268)
- [Acrolein co-treated with methacrylaldehyde co-treated with alpha-pinene co-treated with Ozone] results in increased oxidation of TERT mRNA (PMID 32699268)
- [Air Pollutants results in increased abundance of [Acrolein co-treated with methacrylaldehyde co-treated with alpha-pinene co-treated with Ozone]] which results in increased oxidation of TERT mRNA (PMID 32699268)
- [Acrolein co-treated with methacrylaldehyde co-treated with alpha-pinene co-treated with Ozone] results in increased oxidation of TES mRNA (PMID 32699268)
- [Air Pollutants results in increased abundance of [Acrolein co-treated with methacrylaldehyde co-treated with alpha-pinene co-treated with Ozone]] which results in increased oxidation of TES mRNA (PMID 32699268)
- [Acrolein co-treated with methacrylaldehyde co-treated with alpha-pinene co-treated with Ozone] results in increased oxidation of TEX264 mRNA (PMID 32699268)
- [Air Pollutants results in increased abundance of [Acrolein co-treated with methacrylaldehyde co-treated with alpha-pinene co-treated with Ozone]] which results in increased oxidation of TEX264 mRNA (PMID 32699268)
- [Acrolein co-treated with methacrylaldehyde co-treated with alpha-pinene co-treated with Ozone] results in increased oxidation of TFIP11 mRNA (PMID 32699268)
- [Air Pollutants results in increased abundance of [Acrolein co-treated with methacrylaldehyde co-treated with alpha-pinene co-treated with Ozone]] which results in increased oxidation of TFIP11 mRNA (PMID 32699268)
- [Acrolein co-treated with methacrylaldehyde co-treated with alpha-pinene co-treated with Ozone] results in decreased expression of and results in increased oxidation of TFPI mRNA (PMID 32699268)
- [Air Pollutants results in increased abundance of [Acrolein co-treated with methacrylaldehyde co-treated with alpha-pinene co-treated with Ozone]] which results in decreased expression of and results in increased oxidation of TFPI mRNA (PMID 32699268)
- [Acrolein co-treated with methacrylaldehyde co-treated with alpha-pinene co-treated with Ozone] results in increased oxidation of TFRC mRNA (PMID 32699268)
- [Air Pollutants results in increased abundance of [Acrolein co-treated with methacrylaldehyde co-treated with alpha-pinene co-treated with Ozone]] which results in increased oxidation of TFRC mRNA (PMID 32699268)
- [Acrolein co-treated with methacrylaldehyde co-treated with alpha-pinene co-treated with Ozone] results in increased oxidation of TGFB1I1 mRNA (PMID 32699268)
- [Air Pollutants results in increased abundance of [Acrolein co-treated with methacrylaldehyde co-treated with alpha-pinene co-treated with Ozone]] which results in increased oxidation of TGFB1I1 mRNA (PMID 32699268)
- [Acrolein co-treated with methacrylaldehyde co-treated with alpha-pinene co-treated with Ozone] results in increased oxidation of TGFBR1 mRNA (PMID 32699268)
- [Air Pollutants results in increased abundance of [Acrolein co-treated with methacrylaldehyde co-treated with alpha-pinene co-treated with Ozone]] which results in increased oxidation of TGFBR1 mRNA (PMID 32699268)
- [Acrolein co-treated with methacrylaldehyde co-treated with alpha-pinene co-treated with Ozone] results in decreased expression of TGIF1 mRNA (PMID 32699268)
- [Air Pollutants results in increased abundance of [Acrolein co-treated with methacrylaldehyde co-treated with alpha-pinene co-treated with Ozone]] which results in decreased expression of TGIF1 mRNA (PMID 32699268)
- [Acrolein co-treated with methacrylaldehyde co-treated with alpha-pinene co-treated with Ozone] affects the expression of TGOLN2 mRNA (PMID 32699268)
- [Air Pollutants results in increased abundance of [Acrolein co-treated with methacrylaldehyde co-treated with alpha-pinene co-treated with Ozone]] which affects the expression of TGOLN2 mRNA (PMID 32699268)
- [Acrolein co-treated with methacrylaldehyde co-treated with alpha-pinene co-treated with Ozone] results in increased expression of THEMIS2 mRNA (PMID 32699268)
- [Air Pollutants results in increased abundance of [Acrolein co-treated with methacrylaldehyde co-treated with alpha-pinene co-treated with Ozone]] which results in increased expression of THEMIS2 mRNA (PMID 32699268)
- [Acrolein co-treated with methacrylaldehyde co-treated with alpha-pinene co-treated with Ozone] results in increased expression of and results in increased oxidation of THOC1 mRNA (PMID 32699268)
- [Air Pollutants results in increased abundance of [Acrolein co-treated with methacrylaldehyde co-treated with alpha-pinene co-treated with Ozone]] which results in increased expression of and results in increased oxidation of THOC1 mRNA (PMID 32699268)
- [Acrolein co-treated with methacrylaldehyde co-treated with alpha-pinene co-treated with Ozone] results in increased oxidation of THOC2 mRNA (PMID 32699268)
- [Air Pollutants results in increased abundance of [Acrolein co-treated with methacrylaldehyde co-treated with alpha-pinene co-treated with Ozone]] which results in increased oxidation of THOC2 mRNA (PMID 32699268)
- [Acrolein co-treated with methacrylaldehyde co-treated with alpha-pinene co-treated with Ozone] results in decreased expression of and results in increased oxidation of THRB mRNA (PMID 32699268)
- [Air Pollutants results in increased abundance of [Acrolein co-treated with methacrylaldehyde co-treated with alpha-pinene co-treated with Ozone]] which results in decreased expression of and results in increased oxidation of THRB mRNA (PMID 32699268)
- [Acrolein co-treated with methacrylaldehyde co-treated with alpha-pinene co-treated with Ozone] results in decreased expression of THSD4 mRNA (PMID 32699268)
- [Air Pollutants results in increased abundance of [Acrolein co-treated with methacrylaldehyde co-treated with alpha-pinene co-treated with Ozone]] which results in decreased expression of THSD4 mRNA (PMID 32699268)
- [Acrolein co-treated with methacrylaldehyde co-treated with alpha-pinene co-treated with Ozone] results in increased oxidation of TIA1 mRNA (PMID 32699268)
- [Air Pollutants results in increased abundance of [Acrolein co-treated with methacrylaldehyde co-treated with alpha-pinene co-treated with Ozone]] which results in increased oxidation of TIA1 mRNA (PMID 32699268)
- [Acrolein co-treated with methacrylaldehyde co-treated with alpha-pinene co-treated with Ozone] results in increased oxidation of TIAM1 mRNA (PMID 32699268)
- [Air Pollutants results in increased abundance of [Acrolein co-treated with methacrylaldehyde co-treated with alpha-pinene co-treated with Ozone]] which results in increased oxidation of TIAM1 mRNA (PMID 32699268)
- [Acrolein co-treated with methacrylaldehyde co-treated with alpha-pinene co-treated with Ozone] results in increased oxidation of TICRR mRNA (PMID 32699268)
- [Air Pollutants results in increased abundance of [Acrolein co-treated with methacrylaldehyde co-treated with alpha-pinene co-treated with Ozone]] which results in increased oxidation of TICRR mRNA (PMID 32699268)
- [Acrolein co-treated with methacrylaldehyde co-treated with alpha-pinene co-treated with Ozone] results in increased oxidation of TIMM17A mRNA (PMID 32699268)
- [Air Pollutants results in increased abundance of [Acrolein co-treated with methacrylaldehyde co-treated with alpha-pinene co-treated with Ozone]] which results in increased oxidation of TIMM17A mRNA (PMID 32699268)
- [Acrolein co-treated with methacrylaldehyde co-treated with alpha-pinene co-treated with Ozone] results in decreased expression of and results in increased oxidation of TIMM44 mRNA (PMID 32699268)
- [Air Pollutants results in increased abundance of [Acrolein co-treated with methacrylaldehyde co-treated with alpha-pinene co-treated with Ozone]] which results in decreased expression of and results in increased oxidation of TIMM44 mRNA (PMID 32699268)
- [Acrolein co-treated with methacrylaldehyde co-treated with alpha-pinene co-treated with Ozone] results in decreased expression of TIMM50 mRNA (PMID 32699268)
- [Air Pollutants results in increased abundance of [Acrolein co-treated with methacrylaldehyde co-treated with alpha-pinene co-treated with Ozone]] which results in decreased expression of TIMM50 mRNA (PMID 32699268)
- [Acrolein co-treated with methacrylaldehyde co-treated with alpha-pinene co-treated with Ozone] results in increased expression of TINF2 mRNA (PMID 32699268)
- [Air Pollutants results in increased abundance of [Acrolein co-treated with methacrylaldehyde co-treated with alpha-pinene co-treated with Ozone]] which results in increased expression of TINF2 mRNA (PMID 32699268)
- [Acrolein co-treated with methacrylaldehyde co-treated with alpha-pinene co-treated with Ozone] results in decreased expression of and results in increased oxidation of TJP2 mRNA (PMID 32699268)
- [Air Pollutants results in increased abundance of [Acrolein co-treated with methacrylaldehyde co-treated with alpha-pinene co-treated with Ozone]] which results in decreased expression of and results in increased oxidation of TJP2 mRNA (PMID 32699268)
- [Acrolein co-treated with methacrylaldehyde co-treated with alpha-pinene co-treated with Ozone] results in increased expression of TLE3 mRNA (PMID 32699268)
- [Air Pollutants results in increased abundance of [Acrolein co-treated with methacrylaldehyde co-treated with alpha-pinene co-treated with Ozone]] which results in increased expression of TLE3 mRNA (PMID 32699268)
- [Acrolein co-treated with methacrylaldehyde co-treated with alpha-pinene co-treated with Ozone] results in decreased expression of and results in increased oxidation of TLN2 mRNA (PMID 32699268)
- [Air Pollutants results in increased abundance of [Acrolein co-treated with methacrylaldehyde co-treated with alpha-pinene co-treated with Ozone]] which results in decreased expression of and results in increased oxidation of TLN2 mRNA (PMID 32699268)
- [Acrolein co-treated with methacrylaldehyde co-treated with alpha-pinene co-treated with Ozone] results in decreased expression of TLR4 mRNA (PMID 32699268)
- [Air Pollutants results in increased abundance of [Acrolein co-treated with methacrylaldehyde co-treated with alpha-pinene co-treated with Ozone]] which results in decreased expression of TLR4 mRNA (PMID 32699268)
- [Acrolein co-treated with methacrylaldehyde co-treated with alpha-pinene co-treated with Ozone] results in increased oxidation of TM7SF2 mRNA (PMID 32699268)
- [Air Pollutants results in increased abundance of [Acrolein co-treated with methacrylaldehyde co-treated with alpha-pinene co-treated with Ozone]] which results in increased oxidation of TM7SF2 mRNA (PMID 32699268)
- [Acrolein co-treated with methacrylaldehyde co-treated with alpha-pinene co-treated with Ozone] results in increased expression of and results in increased oxidation of TMBIM6 mRNA (PMID 32699268)
- [Air Pollutants results in increased abundance of [Acrolein co-treated with methacrylaldehyde co-treated with alpha-pinene co-treated with Ozone]] which results in increased expression of and results in increased oxidation of TMBIM6 mRNA (PMID 32699268)
- [Acrolein co-treated with methacrylaldehyde co-treated with alpha-pinene co-treated with Ozone] results in increased expression of TMC6 mRNA (PMID 32699268)
- [Air Pollutants results in increased abundance of [Acrolein co-treated with methacrylaldehyde co-treated with alpha-pinene co-treated with Ozone]] which results in increased expression of TMC6 mRNA (PMID 32699268)
- [Acrolein co-treated with methacrylaldehyde co-treated with alpha-pinene co-treated with Ozone] results in increased oxidation of TMED2 mRNA (PMID 32699268)
- [Air Pollutants results in increased abundance of [Acrolein co-treated with methacrylaldehyde co-treated with alpha-pinene co-treated with Ozone]] which results in increased oxidation of TMED2 mRNA (PMID 32699268)
- [Acrolein co-treated with methacrylaldehyde co-treated with alpha-pinene co-treated with Ozone] results in increased expression of TMEM106C mRNA (PMID 32699268)
- [Air Pollutants results in increased abundance of [Acrolein co-treated with methacrylaldehyde co-treated with alpha-pinene co-treated with Ozone]] which results in increased expression of TMEM106C mRNA (PMID 32699268)
- [Acrolein co-treated with methacrylaldehyde co-treated with alpha-pinene co-treated with Ozone] results in increased oxidation of TMEM14B mRNA (PMID 32699268)
- [Air Pollutants results in increased abundance of [Acrolein co-treated with methacrylaldehyde co-treated with alpha-pinene co-treated with Ozone]] which results in increased oxidation of TMEM14B mRNA (PMID 32699268)
- [Acrolein co-treated with methacrylaldehyde co-treated with alpha-pinene co-treated with Ozone] results in increased oxidation of TMEM161A mRNA (PMID 32699268)
- [Air Pollutants results in increased abundance of [Acrolein co-treated with methacrylaldehyde co-treated with alpha-pinene co-treated with Ozone]] which results in increased oxidation of TMEM161A mRNA (PMID 32699268)
- [Acrolein co-treated with methacrylaldehyde co-treated with alpha-pinene co-treated with Ozone] results in increased expression of TMEM161B mRNA (PMID 32699268)
- [Air Pollutants results in increased abundance of [Acrolein co-treated with methacrylaldehyde co-treated with alpha-pinene co-treated with Ozone]] which results in increased expression of TMEM161B mRNA (PMID 32699268)
- [Acrolein co-treated with methacrylaldehyde co-treated with alpha-pinene co-treated with Ozone] results in increased oxidation of TMEM167A mRNA (PMID 32699268)
- [Air Pollutants results in increased abundance of [Acrolein co-treated with methacrylaldehyde co-treated with alpha-pinene co-treated with Ozone]] which results in increased oxidation of TMEM167A mRNA (PMID 32699268)
- [Acrolein co-treated with methacrylaldehyde co-treated with alpha-pinene co-treated with Ozone] results in decreased expression of TMEM209 mRNA (PMID 32699268)
- [Air Pollutants results in increased abundance of [Acrolein co-treated with methacrylaldehyde co-treated with alpha-pinene co-treated with Ozone]] which results in decreased expression of TMEM209 mRNA (PMID 32699268)
- [Acrolein co-treated with methacrylaldehyde co-treated with alpha-pinene co-treated with Ozone] results in increased oxidation of TMEM214 mRNA (PMID 32699268)
- [Air Pollutants results in increased abundance of [Acrolein co-treated with methacrylaldehyde co-treated with alpha-pinene co-treated with Ozone]] which results in increased oxidation of TMEM214 mRNA (PMID 32699268)
- [Acrolein co-treated with methacrylaldehyde co-treated with alpha-pinene co-treated with Ozone] results in decreased expression of TMEM230 mRNA (PMID 32699268)
- [Air Pollutants results in increased abundance of [Acrolein co-treated with methacrylaldehyde co-treated with alpha-pinene co-treated with Ozone]] which results in decreased expression of TMEM230 mRNA (PMID 32699268)
- [Acrolein co-treated with methacrylaldehyde co-treated with alpha-pinene co-treated with Ozone] results in increased oxidation of TMEM259 mRNA (PMID 32699268)
- [Air Pollutants results in increased abundance of [Acrolein co-treated with methacrylaldehyde co-treated with alpha-pinene co-treated with Ozone]] which results in increased oxidation of TMEM259 mRNA (PMID 32699268)
- [Acrolein co-treated with methacrylaldehyde co-treated with alpha-pinene co-treated with Ozone] results in increased oxidation of TMEM50B mRNA (PMID 32699268)
- [Air Pollutants results in increased abundance of [Acrolein co-treated with methacrylaldehyde co-treated with alpha-pinene co-treated with Ozone]] which results in increased oxidation of TMEM50B mRNA (PMID 32699268)
- [Acrolein co-treated with methacrylaldehyde co-treated with alpha-pinene co-treated with Ozone] results in increased oxidation of TMEM59 mRNA (PMID 32699268)
- [Air Pollutants results in increased abundance of [Acrolein co-treated with methacrylaldehyde co-treated with alpha-pinene co-treated with Ozone]] which results in increased oxidation of TMEM59 mRNA (PMID 32699268)
- [Acrolein co-treated with methacrylaldehyde co-treated with alpha-pinene co-treated with Ozone] results in increased oxidation of TMEM63B mRNA (PMID 32699268)
- [Air Pollutants results in increased abundance of [Acrolein co-treated with methacrylaldehyde co-treated with alpha-pinene co-treated with Ozone]] which results in increased oxidation of TMEM63B mRNA (PMID 32699268)
- [Acrolein co-treated with methacrylaldehyde co-treated with alpha-pinene co-treated with Ozone] results in increased oxidation of TMEM87B mRNA (PMID 32699268)
- [Air Pollutants results in increased abundance of [Acrolein co-treated with methacrylaldehyde co-treated with alpha-pinene co-treated with Ozone]] which results in increased oxidation of TMEM87B mRNA (PMID 32699268)
- [Acrolein co-treated with methacrylaldehyde co-treated with alpha-pinene co-treated with Ozone] results in increased oxidation of TNC mRNA (PMID 32699268)
- [Air Pollutants results in increased abundance of [Acrolein co-treated with methacrylaldehyde co-treated with alpha-pinene co-treated with Ozone]] which results in increased oxidation of TNC mRNA (PMID 32699268)
- [Acrolein co-treated with methacrylaldehyde co-treated with alpha-pinene co-treated with Ozone] results in increased oxidation of TNFAIP1 mRNA (PMID 32699268)
- [Air Pollutants results in increased abundance of [Acrolein co-treated with methacrylaldehyde co-treated with alpha-pinene co-treated with Ozone]] which results in increased oxidation of TNFAIP1 mRNA (PMID 32699268)
- [Acrolein co-treated with methacrylaldehyde co-treated with alpha-pinene co-treated with Ozone] results in increased oxidation of TNFAIP3 mRNA (PMID 32699268)
- [Air Pollutants results in increased abundance of [Acrolein co-treated with methacrylaldehyde co-treated with alpha-pinene co-treated with Ozone]] which results in increased oxidation of TNFAIP3 mRNA (PMID 32699268)
- [Acrolein co-treated with methacrylaldehyde co-treated with alpha-pinene co-treated with Ozone] results in increased oxidation of TNFAIP8 mRNA (PMID 32699268)
- [Air Pollutants results in increased abundance of [Acrolein co-treated with methacrylaldehyde co-treated with alpha-pinene co-treated with Ozone]] which results in increased oxidation of TNFAIP8 mRNA (PMID 32699268)
- [Acrolein co-treated with methacrylaldehyde co-treated with alpha-pinene co-treated with Ozone] results in increased oxidation of TNFRSF1A mRNA (PMID 32699268)
- [Air Pollutants results in increased abundance of [Acrolein co-treated with methacrylaldehyde co-treated with alpha-pinene co-treated with Ozone]] which results in increased oxidation of TNFRSF1A mRNA (PMID 32699268)
- [Acrolein co-treated with methacrylaldehyde co-treated with alpha-pinene co-treated with Ozone] results in increased expression of and results in increased oxidation of TNIP1 mRNA (PMID 32699268)
- [Air Pollutants results in increased abundance of [Acrolein co-treated with methacrylaldehyde co-treated with alpha-pinene co-treated with Ozone]] which results in increased expression of and results in increased oxidation of TNIP1 mRNA (PMID 32699268)
- [Acrolein co-treated with methacrylaldehyde co-treated with alpha-pinene co-treated with Ozone] results in increased oxidation of TNK2 mRNA (PMID 32699268)
- [Air Pollutants results in increased abundance of [Acrolein co-treated with methacrylaldehyde co-treated with alpha-pinene co-treated with Ozone]] which results in increased oxidation of TNK2 mRNA (PMID 32699268)
- [Acrolein co-treated with methacrylaldehyde co-treated with alpha-pinene co-treated with Ozone] results in increased expression of TNKS mRNA (PMID 32699268)
- [Air Pollutants results in increased abundance of [Acrolein co-treated with methacrylaldehyde co-treated with alpha-pinene co-treated with Ozone]] which results in increased expression of TNKS mRNA (PMID 32699268)
- [Acrolein co-treated with methacrylaldehyde co-treated with alpha-pinene co-treated with Ozone] results in increased oxidation of TNPO1 mRNA (PMID 32699268)
- [Air Pollutants results in increased abundance of [Acrolein co-treated with methacrylaldehyde co-treated with alpha-pinene co-treated with Ozone]] which results in increased oxidation of TNPO1 mRNA (PMID 32699268)
- [Acrolein co-treated with methacrylaldehyde co-treated with alpha-pinene co-treated with Ozone] results in decreased expression of TNRC18 mRNA (PMID 32699268)
- [Air Pollutants results in increased abundance of [Acrolein co-treated with methacrylaldehyde co-treated with alpha-pinene co-treated with Ozone]] which results in decreased expression of TNRC18 mRNA (PMID 32699268)
- [Acrolein co-treated with methacrylaldehyde co-treated with alpha-pinene co-treated with Ozone] results in decreased expression of TNRC6B mRNA (PMID 32699268)
- [Air Pollutants results in increased abundance of [Acrolein co-treated with methacrylaldehyde co-treated with alpha-pinene co-treated with Ozone]] which results in decreased expression of TNRC6B mRNA (PMID 32699268)
- [Acrolein co-treated with methacrylaldehyde co-treated with alpha-pinene co-treated with Ozone] results in increased expression of TNS3 mRNA (PMID 32699268)
- [Air Pollutants results in increased abundance of [Acrolein co-treated with methacrylaldehyde co-treated with alpha-pinene co-treated with Ozone]] which results in increased expression of TNS3 mRNA (PMID 32699268)
- [Acrolein co-treated with methacrylaldehyde co-treated with alpha-pinene co-treated with Ozone] results in increased expression of TOGARAM1 mRNA (PMID 32699268)
- [Air Pollutants results in increased abundance of [Acrolein co-treated with methacrylaldehyde co-treated with alpha-pinene co-treated with Ozone]] which results in increased expression of TOGARAM1 mRNA (PMID 32699268)
- [Acrolein co-treated with methacrylaldehyde co-treated with alpha-pinene co-treated with Ozone] results in decreased expression of TOMM40L mRNA (PMID 32699268)
- [Air Pollutants results in increased abundance of [Acrolein co-treated with methacrylaldehyde co-treated with alpha-pinene co-treated with Ozone]] which results in decreased expression of TOMM40L mRNA (PMID 32699268)
- [Acrolein co-treated with methacrylaldehyde co-treated with alpha-pinene co-treated with Ozone] results in increased expression of TOP3A mRNA (PMID 32699268)
- [Air Pollutants results in increased abundance of [Acrolein co-treated with methacrylaldehyde co-treated with alpha-pinene co-treated with Ozone]] which results in increased expression of TOP3A mRNA (PMID 32699268)
- [Acrolein co-treated with methacrylaldehyde co-treated with alpha-pinene co-treated with Ozone] results in increased oxidation of TOR1AIP1 mRNA (PMID 32699268)
- [Air Pollutants results in increased abundance of [Acrolein co-treated with methacrylaldehyde co-treated with alpha-pinene co-treated with Ozone]] which results in increased oxidation of TOR1AIP1 mRNA (PMID 32699268)
- [Acrolein co-treated with methacrylaldehyde co-treated with alpha-pinene co-treated with Ozone] results in decreased expression of TOR1AIP2 mRNA (PMID 32699268)
- [Air Pollutants results in increased abundance of [Acrolein co-treated with methacrylaldehyde co-treated with alpha-pinene co-treated with Ozone]] which results in decreased expression of TOR1AIP2 mRNA (PMID 32699268)
- [Acrolein co-treated with methacrylaldehyde co-treated with alpha-pinene co-treated with Ozone] results in decreased expression of TP53BP1 mRNA (PMID 32699268)
- [Air Pollutants results in increased abundance of [Acrolein co-treated with methacrylaldehyde co-treated with alpha-pinene co-treated with Ozone]] which results in decreased expression of TP53BP1 mRNA (PMID 32699268)
- [Acrolein co-treated with methacrylaldehyde co-treated with alpha-pinene co-treated with Ozone] results in increased oxidation of TPI1 mRNA (PMID 32699268)
- [Air Pollutants results in increased abundance of [Acrolein co-treated with methacrylaldehyde co-treated with alpha-pinene co-treated with Ozone]] which results in increased oxidation of TPI1 mRNA (PMID 32699268)
- [Acrolein co-treated with methacrylaldehyde co-treated with alpha-pinene co-treated with Ozone] results in increased oxidation of TPM1 mRNA (PMID 32699268)
- [Air Pollutants results in increased abundance of [Acrolein co-treated with methacrylaldehyde co-treated with alpha-pinene co-treated with Ozone]] which results in increased oxidation of TPM1 mRNA (PMID 32699268)
- [Acrolein co-treated with methacrylaldehyde co-treated with alpha-pinene co-treated with Ozone] results in increased oxidation of TPM3 mRNA (PMID 32699268)
- [Air Pollutants results in increased abundance of [Acrolein co-treated with methacrylaldehyde co-treated with alpha-pinene co-treated with Ozone]] which results in increased oxidation of TPM3 mRNA (PMID 32699268)
- [Acrolein co-treated with methacrylaldehyde co-treated with alpha-pinene co-treated with Ozone] results in increased oxidation of TPM4 mRNA (PMID 32699268)
- [Air Pollutants results in increased abundance of [Acrolein co-treated with methacrylaldehyde co-treated with alpha-pinene co-treated with Ozone]] which results in increased oxidation of TPM4 mRNA (PMID 32699268)
- [Acrolein co-treated with methacrylaldehyde co-treated with alpha-pinene co-treated with Ozone] results in decreased expression of TPRA1 mRNA (PMID 32699268)
- [Air Pollutants results in increased abundance of [Acrolein co-treated with methacrylaldehyde co-treated with alpha-pinene co-treated with Ozone]] which results in decreased expression of TPRA1 mRNA (PMID 32699268)
- [Acrolein co-treated with methacrylaldehyde co-treated with alpha-pinene co-treated with Ozone] results in increased oxidation of TPRKB mRNA (PMID 32699268)
- [Air Pollutants results in increased abundance of [Acrolein co-treated with methacrylaldehyde co-treated with alpha-pinene co-treated with Ozone]] which results in increased oxidation of TPRKB mRNA (PMID 32699268)
- [Acrolein co-treated with methacrylaldehyde co-treated with alpha-pinene co-treated with Ozone] results in increased expression of TPT1 mRNA (PMID 32699268)
- [Air Pollutants results in increased abundance of [Acrolein co-treated with methacrylaldehyde co-treated with alpha-pinene co-treated with Ozone]] which results in increased expression of TPT1 mRNA (PMID 32699268)
- [Acrolein co-treated with methacrylaldehyde co-treated with alpha-pinene co-treated with Ozone] results in decreased expression of TRA2B mRNA (PMID 32699268)
- [Air Pollutants results in increased abundance of [Acrolein co-treated with methacrylaldehyde co-treated with alpha-pinene co-treated with Ozone]] which results in decreased expression of TRA2B mRNA (PMID 32699268)
- [Acrolein co-treated with methacrylaldehyde co-treated with alpha-pinene co-treated with Ozone] results in increased oxidation of TRAF3 mRNA (PMID 32699268)
- [Air Pollutants results in increased abundance of [Acrolein co-treated with methacrylaldehyde co-treated with alpha-pinene co-treated with Ozone]] which results in increased oxidation of TRAF3 mRNA (PMID 32699268)
- [Acrolein co-treated with methacrylaldehyde co-treated with alpha-pinene co-treated with Ozone] results in increased oxidation of TRAF3IP2 mRNA (PMID 32699268)
- [Air Pollutants results in increased abundance of [Acrolein co-treated with methacrylaldehyde co-treated with alpha-pinene co-treated with Ozone]] which results in increased oxidation of TRAF3IP2 mRNA (PMID 32699268)
- [Acrolein co-treated with methacrylaldehyde co-treated with alpha-pinene co-treated with Ozone] results in increased oxidation of TRAM1 mRNA (PMID 32699268)
- [Air Pollutants results in increased abundance of [Acrolein co-treated with methacrylaldehyde co-treated with alpha-pinene co-treated with Ozone]] which results in increased oxidation of TRAM1 mRNA (PMID 32699268)
- [Acrolein co-treated with methacrylaldehyde co-treated with alpha-pinene co-treated with Ozone] affects the expression of and affects the oxidation of TRANK1 mRNA (PMID 32699268)
- [Air Pollutants results in increased abundance of [Acrolein co-treated with methacrylaldehyde co-treated with alpha-pinene co-treated with Ozone]] which affects the expression of and affects the oxidation of TRANK1 mRNA (PMID 32699268)
- [Acrolein co-treated with methacrylaldehyde co-treated with alpha-pinene co-treated with Ozone] results in decreased expression of and results in increased oxidation of TRAP1 mRNA (PMID 32699268)
- [Air Pollutants results in increased abundance of [Acrolein co-treated with methacrylaldehyde co-treated with alpha-pinene co-treated with Ozone]] which results in decreased expression of and results in increased oxidation of TRAP1 mRNA (PMID 32699268)
